Reaction: H2O + alpha-Linolenoyl-CoA <-> Coenzyme A + alpha-Linolenate (SABIO-RK)

Homo sapiens: palmitoyl-CoA hydrolase (EC 3.1.2.2), THEM5 (Q8N1Q8). Source: Acyl coenzyme A thioesterase Them5/Acot15 is involved in cardiolipin remodeling and fatty liver development (PMID 22586271).
  alpha-Linolenoyl-CoA + H2O => Coenzyme A + alpha-Linolenate; tissue liver; rate law Michaelis-Menten; recombinant; pH 7.5, 37 °C; kcat/Km(alpha-Linolenoyl-CoA) 8.6e+05 M^-1 s^-1, Km(alpha-Linolenoyl-CoA) 1.54e-05 M, concentration(alpha-Linolenoyl-CoA) 1e-06 to 0.0002 M, kcat 13.3 s^-1